# GDP-4-dehydro-3,6-dideoxy-alpha-D-mannose
KEGG compound C20612

[Properties]
  Formula: C16H23N5O14P2
  Exact mass: 571.0717
  Mol weight: 571.33

[Reactions]
  GDP-beta-L-colitose + NAD+ <=> GDP-4-dehydro-3,6-dideoxy-alpha-D-mannose + NADH + H+ (R10420, EC 1.1.1.356)
  GDP-beta-L-colitose + NADP+ <=> GDP-4-dehydro-3,6-dideoxy-alpha-D-mannose + NADPH + H+ (R10421, EC 1.1.1.356)
  GDP-4-dehydro-6-deoxy-D-mannose + L-Glutamate <=> GDP-4-dehydro-3,6-dideoxy-alpha-D-mannose + 2-Oxoglutarate + Ammonia (R11409, EC 4.2.1.168)

[Pathways]
  O-Antigen nucleotide sugar biosynthesis (map00541)
  Metabolic pathways (map01100)
  Biosynthesis of nucleotide sugars (map01250)

[Modules]
  GDP-L-Col biosynthesis, GDP-Man => GDP-L-Col (M01017)

[Cross-references]
  PubChem: 172232337
